MNXR99368: Beta oxidation of med/long chain fatty acid

Reaction: NADH + 2 acetyl-CoA + FADH2 + 3 H(+) = butanoyl-CoA + FAD + CoA + NAD(+) + H2O
Mass and charge balanced.
Compounds:
- NADH (MNXM10; chebi:57945), C21H27N7O14P2, charge -2, SMILES NC(=O)C1=CN([C@@H]2O[C@H](COP(=O)([O-])OP(=O)([O-])OC[C@H]3O[C@@H](N4C=NC5=C4N=CN=C5N)[C@H](O)[C@@H]3O)[C@@H](O)[C@H]2O)C=CC1
- acetyl-CoA (MNXM1104266; chebi:57288), C23H34N7O17P3S, charge -4, SMILES CC(=O)SCCNC(=O)CCNC(=O)[C@H](O)C(C)(C)COP(=O)([O-])OP(=O)([O-])OC[C@H]1O[C@@H](N2C=NC3=C2N=CN=C3N)[C@H](O)[C@@H]1OP(=O)([O-])[O-]
- FADH2 (MNXM1105762; chebi:58307), C27H33N9O15P2, charge -2, SMILES CC1=CC2=C(C=C1C)N(C[C@H](O)[C@H](O)[C@H](O)COP(=O)([O-])OP(=O)([O-])OC[C@H]1O[C@@H](N3C=NC4=C3N=CN=C4N)[C@H](O)[C@@H]1O)C1=C(N2)C(=O)NC(=O)N1
- H(+) (MNXM1; mnx:PROTON), H, charge 1, SMILES [H+]
- butanoyl-CoA (MNXM1104300; chebi:57371), C25H38N7O17P3S, charge -4, SMILES CCCC(=O)SCCNC(=O)CCNC(=O)[C@H](O)C(C)(C)COP(=O)([O-])OP(=O)([O-])OC[C@H]1O[C@@H](N2C=NC3=C2N=CN=C3N)[C@H](O)[C@@H]1OP(=O)([O-])[O-]
- FAD (MNXM1364149; chebi:57692), C27H33N9O15P2, charge 0, SMILES CC1=CC2=C(C=C1C)N(C[C@H](O)[C@H](O)[C@H](O)COP(=O)(O)OP(=O)(O)OC[C@H]1O[C@@H](N3C=NC4=C3N=CN=C4N)[C@H](O)[C@@H]1O)C1=NC(=O)NC(=O)C1=N2
- CoA (MNXM727276; chebi:57287), C21H32N7O16P3S, charge -4, SMILES CC(C)(COP(=O)([O-])OP(=O)([O-])OC[C@H]1O[C@@H](N2C=NC3=C2N=CN=C3N)[C@H](O)[C@@H]1OP(=O)([O-])[O-])[C@@H](O)C(=O)NCCC(=O)NCCS
- NAD(+) (MNXM8; chebi:57540), C21H26N7O14P2, charge -1, SMILES NC(=O)C1=CC=C[N+]([C@@H]2O[C@H](COP(=O)([O-])OP(=O)([O-])OC[C@H]3O[C@@H](N4C=NC5=C4N=CN=C5N)[C@H](O)[C@@H]3O)[C@@H](O)[C@H]2O)=C1
- H2O (WATER; mnx:WATER), H2O, charge 0, SMILES [H]O[H]

The same reaction in each source database:
- BiGG FAOXC4020m (Beta oxidation of med/long chain fatty acid): 2 Acetyl-CoA + Flavin adenine dinucleotide reduced + H+ + Nicotinamide adenine dinucleotide - reduced = Coenzyme A + Flavin adenine dinucleotide oxidized + H2O H2O + Nicotinamide adenine dinucleotide + Butanoyl-CoA
- VMH FAOXC4C2m: Water + Nicotinamide adenine dinucleotide + Coenzyme A + Flavin adenine dinucleotide oxidized + Butanoyl-CoA => h + Nicotinamide adenine dinucleotide - reduced + 2 Acetyl-CoA + Flavin adenine dinucleotide reduced
